Reaction: PGIS + 1-Benzylimidazole <-> Enzyme-ligand complex (SABIO-RK)

Homo sapiens: prostaglandin-I synthase (EC 5.3.99.4), PTGIS (Q16647). Source: Characterization of heme environment and mechanism of peroxide bond cleavage in human prostacyclin synthase (PMID 16406803).
  PGIS + 1-Benzylimidazole => Enzyme-ligand complex; tissue aorta